EC 2.7.1.153: phosphatidylinositol-4,5-bisphosphate 3-kinase (BRENDA) (part 1 of 5)
Reaction: ATP + 1-phosphatidyl-1D-myo-inositol 4,5-bisphosphate = ADP + 1-phosphatidyl-1D-myo-inositol 3,4,5-trisphosphate
Class: Transferases > Transferring phosphorus-containing groups > Phosphotransferases with an alcohol group as acceptor
Synonyms: class I phosphoinositide 3-kinase, class I PI3K, class IA phosphatidylinositol 3-kinase, CXCR2/phosphatidylinositol 3-kinase gamma, kinase (phosphorylating), phosphatidylinositol 4,5-diphosphate 3-, More, p101-PI3K, p110alpha, p110beta, p110delta, p110delta PI 3-kinase, p110gamma/p101, P120-PI3K, phosphatidyl-inositol-3-kinase, phosphatidylinositol (4,5)-bisphosphate 3-hydroxykinase, phosphatidylinositol 3'-kinase, phosphatidylinositol 3-hydroxyl kinase, phosphatidylinositol 3-kinase alpha, phosphatidylinositol 3-kinase gamma, phosphoinositide 3-kinase, phosphoinositide 3-kinase p110delta, phosphoinositol 3-kinase, PI 3-K, PI 3-kinase, PI-3K, PI3-K, PI3-kinase, PI3K, PI3K p110delta, PI3Kalpha, PI3Kbeta, PI3Kdelta, PI3Kgamma, PI3Kp110delta, PIK3CA, Pik3r1, PtdIns(4,5)P2 3-OH kinase, PtdIns-3-kinase p101, PtdIns-3-kinase p110, PtdInsP 3-OH-kinase, type I phosphoinositide 3-kinase
KEGG pathways: Inositol phosphate metabolism
MetaCyc pathways: 3-phosphoinositide biosynthesis; D-myo-inositol (1,4,5)-trisphosphate biosynthesis

Vanhaesebroeck, B.; Leevers, S.J.; Ahmadi, K.; Timms, J.; Katso, R.; Driscoll, P.C.; Woscholski, R.; Parker, P.J.; Waterfield, M.D. Synthesis and function of 3-phosphorylated inositol lipids (2001), Annu. Rev. Biochem., 70, 535-602.
Organisms: Caenorhabditis elegans, Dictyostelium discoideum, Drosophila melanogaster, Homo sapiens, Mammalia
Natural substrates and products: enzyme can promote proliferation [Drosophila melanogaster, Mammalia]; phosphoinositide 3-kinase and DNA synthesis [Drosophila melanogaster, Mammalia, Dictyostelium discoideum, Caenorhabditis elegans]; enzyme is involved in the synthesis of 3-phosphoinositides. Class I phosphoinositide 3-kinases are further subdivided into class IA and IB enzymes, which signal downstream of tyrosine kinase and heterotrimeric G protein-coupled receptors, respectively. All class I phosphoinositide 3-kinase members also bind to Ras, but the role of this interaction in physiological phosphoinositide 3-kinase signalling is not entirely clear [Drosophila melanogaster, Mammalia, Dictyostelium discoideum, Caenorhabditis elegans]; phosphoinositide 3-kinase and apoptosis [Drosophila melanogaster, Mammalia, Dictyostelium discoideum, Caenorhabditis elegans]
Substrates and products: ATP + 1-phosphatidyl-1D-myo-inositol 4,5-bisphosphate -> ADP + 1-phosphatidyl-1D-myo-inositol 3,4,5-trisphosphate [Drosophila melanogaster, Mammalia, Homo sapiens, Dictyostelium discoideum, Caenorhabditis elegans]; ATP + phosphatidylinositol -> ADP + phosphatidylinositol 3-phosphate [Drosophila melanogaster, Mammalia, Homo sapiens, Dictyostelium discoideum, Caenorhabditis elegans]; ATP + phosphatidylinositol 4-phosphate -> ADP + phosphatidylinositol 4,5-diphosphate [Drosophila melanogaster, Mammalia, Homo sapiens, Dictyostelium discoideum, Caenorhabditis elegans]
Activators (+): stimulation of almost every receptor that induces tyrosine kinase activity also leads to class IA phosphatidylinositol-4,5-bisphosphate 3-kinase activation [Drosophila melanogaster]
Inhibitors (-): LY294002 [Homo sapiens, Mammalia]; Wortmannin [Homo sapiens, Mammalia]
Localisation: cytosol [Mammalia]
Source tissue: leukocyte [Mammalia, Homo sapiens]; MCF-7 cell [Homo sapiens]; MOLT-4 cell [Homo sapiens]; all mammalian cell types investigated express at least one class IA isoform, class IB isoform is present only in mammals, where it shows a restricted tissue distribution, being abundant only in white blood cells [Mammalia]
Subunits: class I phosphoinositide 3-kinases are heterodimers made up of an catalytic subunit, called p110, of about 110000 Da and an adaptor/regulatory subunit. Class I phosphoinositide 3-kinases are further subdivided into class Ia and IB enzymes, which signal downstream of tyrosine kinase and heterotrimeric G protein-coupled receptors, respectively [Drosophila melanogaster, Mammalia, Dictyostelium discoideum, Caenorhabditis elegans]; a single type of catalytic/adaptor heterodimer: AGE-1/AAP-1 [Caenorhabditis elegans]; a single type of catalytic/adaptor heterodimer: Dp110/p60 [Drosophila melanogaster]; three class IA p110 isoforms, p110alpha, beta and delta, which are encoded by three separate genes, at least seven adaptor proteins, which are generated by expression and alternative splicing of three different genes, namely p85alpha, p85beta and p55gamma. All these splice variants make functional complexes with p110 subunits [Mammalia]; three catalytic subunits: PIK1, PIK2 or PIK3 [Dictyostelium discoideum]
Cloning: expression of P110delta in Sf9 insect cells [Homo sapiens]

Vanhaesebroeck, B.; Leevers, S.J.; Panayotou, G.; Waterfield, M.D. Phosphoinositide 3-kinases: a conserved family of signal transducers (1997), Trends Biochem. Sci., 22, 267-272.
Organisms: Mammalia
Natural substrates and products: the adaptor subunits of the class IA enzymes bind phosphorylated Tyr residues, thereby linking the phosphoinositide 3-kinases catalytic subunit to tyr kinase signalling pathways
Substrates and products: ATP + 1-phosphatidyl-1D-myo-inositol 4,5-bisphosphate -> ADP + 1-phosphatidyl-1D-myo-inositol 3,4,5-trisphosphate; ATP + phosphatidylinositol -> ADP + phosphatidylinositol 3-phosphate; ATP + phosphatidylinositol 4-phosphate -> ADP + phosphatidylinositol 4,5-diphosphate; enzyme interacts with active, GTP-bound Ras

Hruska, K.A.; Rolnick, F.; Huskey, M.; Alvarez, U.; Cheresh, D. Engagement of the osteoclast integrin alphavbeta3 by osteopontin stimulates phosphatidylinositol 3-hydroxyl kinase activity (1995), Endocrinology, 136, 2984-2992.
Organisms: Gallus gallus
Natural substrates and products: enzyme is activated by binding of osteopontin to integrin alphavbeta3
Substrates and products: ATP + 1-phosphatidyl-1D-myo-inositol 4,5-bisphosphate -> ADP + 1-phosphatidyl-1D-myo-inositol 3,4,5-trisphosphate

Metzner, B.; Heger, M.; Hofmann, C.; Czech, W.; Norgauer, J. Evidence for the involvement of phosphatidylinositol 4,5-bisphosphate 3-kinase in CD18-mediated adhesion of human neutrophils to fibrinogen (1997), Biochem. Biophys. Res. Commun., 232, 719-723.
Organisms: Homo sapiens
Natural substrates and products: involvement of the enzyme in CD18-mediated adhesion of human neutrophils to fibrinogen
Inhibitors (-): LY294002; Wortmannin
Source tissue: neutrophil

Hawkins, P.T.; Jackson, T.R.; Stephens, L.R. Platelet-derived growth factor stimulates synthesis of PtdIns(3,4,5)P3 by activating a PtdIns(4,5)P2 3-OH kinase (1992), Nature, 358, 157-159.
Organisms: Mus musculus
Activators (+): platelet-derived growth factor stimulates synthesis of 1-phosphatidyl-1D-myo-inositol 3,4,5-trisphosphate

Vanhaesebroeck, B.; Welham, M.J.; Kotani, K.; Stein, R.; Warne, P.H.; Zvelebil, M.J.; Higashi, K.; Volinia, S.; Downward, J.; Waterfield, M.D. P110delta, a novel phosphoinositide 3-kinase in leukocytes (1997), Proc. Natl. Acad. Sci. USA, 94, 4330-4335.
Organisms: Homo sapiens
Protein: PIK3CD (O00329)
Substrates and products: ATP + 1-phosphatidyl-1D-myo-inositol 4,5-bisphosphate -> ADP + 1-phosphatidyl-1D-myo-inositol 3,4,5-trisphosphate; ATP + phosphatidylinositol -> ADP + phosphatidylinositol 3-phosphate; ATP + phosphatidylinositol 4-phosphate -> ADP + phosphatidylinositol 4,5-diphosphate; p110delta does not phosphorylate the p85 adaptor but instead harbors an intrinsic autophosphorylation capacity
Inhibitors (-): LY294002; Wortmannin
Source tissue: leukocyte (p110delta is exclusively localized in leukocytes); MCF-7 cell; MOLT-4 cell
Subunits: x * 119471, p110delta subunit, can bind the p85 adaptor subunit, calculation from nucleotide sequence
Molecular weight: 119471 Da (x * 119471, p110delta subunit, can bind the p85 adaptor subunit, calculation from nucleotide sequence)

Chantry, D.; Vojtek, A.; Kashishian, A.; Holtzman, D.A.; Wood, C.; Gray, P.W.; Cooper, J.A.; Hoekstra, M.F. p110delta, a novel phosphatidylinositol 3-kinase catalytic subunit that associates with p85 and is expressed predominantly in leukocytes (1997), J. Biol. Chem., 272, 19236-19241.
Organisms: Homo sapiens
Protein: PIK3CD (O00329) (catalytic subunit p110, delta isoform)
Substrates and products: ATP + phosphatidylinositol -> ADP + phosphatidylinositol 3-phosphate
Source tissue: leukocyte (high expression); lymphocyte (high expression); lymphoid tissue (high expression)
Subunits: x * 119505, calculated, x * 110000, SDS-PAGE; forms a complex with regulatory subunit p85
Molecular weight: 110000 Da (x * 119505, calculated, x * 110000, SDS-PAGE); 119505 Da (x * 119505, calculated, x * 110000, SDS-PAGE)

Lu, P.J.; Hsu, A.L.; Wang, D.S.; Yan, H.Y.; Yin, H.L.; Chen, C.S. Phosphoinositide 3-kinase in rat liver nuclei (1998), Biochemistry, 37, 5738-5745.
Organisms: Rattus norvegicus
Inhibitors (-): CapG (nuclear actin-regulatory protein)
Localisation: nucleus (both nuclear membrane and soluble fraction, presence of an autonomous phosphoinositide 3-kinase cycle)
Source tissue: liver
Names used: phosphoinositide 3-kinase

Stoyanov, B.; Volinia, S.; Hanck, T.; Rubio, I.; Loubtchenkov, M.; Malek, D.; Stoyanova, S.; Vanhaesebroeck, B.; Dhand, R.; et al. Cloning and characterization of a G protein-activated human phosphoinositide-3 kinase (1995), Science, 269, 690-693.
Organisms: Homo sapiens
Protein: PIK3CG (P48736) (p110 catalytic subunit, gamma isoform)
Substrates and products: ATP + 1-phosphatidyl-1D-myo-inositol 4,5-bisphosphate -> ADP + 1-phosphatidyl-1D-myo-inositol 3,4,5-trisphosphate
Activators (+): G-protein alpha, beta and gamma subunit (strong)
Inhibitors (-): Wortmannin (in nanomolar range)
Source tissue: heart; liver; pancreas; skeletal muscle
Subunits: x * 120000, calculated, x * 110000, SDS-PAGE; no interaction with regulatory subunit p85
Molecular weight: 110000 Da (x * 120000, calculated, x * 110000, SDS-PAGE); 120000 Da (x * 120000, calculated, x * 110000, SDS-PAGE)

Klippel, A.; Escobedo, J.A.; Hirano, M.; Williams, L.T. The interaction of small domains between the subunits of phosphatidylinositol 3-kinase determines enzyme activity (1994), Mol. Cell. Biol., 14, 2675-2685.
Organisms: Mus musculus
Protein: Pik3ca (P42337) (recombinant enzyme)
Variants: expression of regulatory protein p85 102 amino acid binding domain plus catalytic subunit p110 leads to fully active enzyme complex
Subunits: interactive domains in subunits p85 and p110 responsible for binding to each other are less than 103 and 124 amino acids, respectively. Association of subunits is critical for enzyme activity

Stirdivant, S.M.; Ahern, J.; Conroy, R.R.; Barnett, S.F.; Ledder, L.M.; Oliff, A.; Heimbrook, D.C. Cloning and mutagenesis of the p110 alpha subunit of human phosphoinositide 3'-hydroxykinase (1997), Bioorg. Med. Chem., 5, 65-74.
Organisms: Homo sapiens
Protein: PIK3CA (P42336) (catalytic subunit p110, alpha isoform)
Variants: D915A (complete loss of enzymic activity); D933A/F934A (complete loss of enzymic activity); E970A (90% of wild-type activity); R922A (80% of wild-type activity)

Turner, S.J.; Domin, J.; Waterfield, M.D.; Ward, S.G.; Westwick, J. The CC chemokine monocyte chemotactic peptide-1 activates both the class I p85/p110 phosphatidylinositol 3-kinase and the class II PI3K-C2alpha (1998), J. Biol. Chem., 273, 25987-25995.
Organisms: Homo sapiens
Protein: isoform p85/p110 phosphatidylinositol 3-kinase
Activators (+): monocyte chemotactic peptide-1 (i.e. MCP-1, stimulation can be inhibited by pertussis toxin, but not by wortmannin)
Source tissue: THP-1 cell (monocytic cell line)

Jackson, S.P.; Schoenwaelder, S.M.; Matzaris, M.; Brown, S.; Mitchell, C.A. Phosphatidylinositol 3,4,5-trisphosphate is a substrate for the 75 kDa inositol polyphosphate 5-phosphatase and a novel 5-phosphatase which forms a complex with the p85/p110 form of phosphoinositide 3-kinase (1995), EMBO J., 14, 4490-4500.
Organisms: Homo sapiens
Localisation: cytosol
Source tissue: blood platelet
Subunits: enzyme forms a complex with a phosphatidylinositol-(3,4,5)-triphosphate 5-phosphatase distinct from platelet 43 kDa and 75kDa 5-phosphatases

Kurosu, H.; Katada, T. Association of phosphatidylinositol 3-kinase composed of p110beta-catalytic and p85-regulatory subunits with the small GTPase Rab5 (2001), J. Biochem., 130, 73-78.
Organisms: Homo sapiens
Subunits: specific interaction between GTPase Rab5 and enzyme catalytic subunit p110beta leading to efficient coupling of enzyme product to its downstream target, protein kinase B

Maier, U.; Babich, A.; Nurnberg, B. Roles of non-catalytic subunits in Gbg-induced activation of class I phosphoinositide 3-kinase isoforms b and g (1999), J. Biol. Chem., 274, 29311-29317.
Organisms: Homo sapiens
Protein: PIK3CG (P48736) (gamma isoform)
Natural substrates and products: subunit p101 is responsible for phosphatidylinositol-4,5-bisphosphate substrate selectivity of enzyme gamma isoform by sensitizing p110 gamma toward G-protein beta,gamma-subunits in the presence of phosphatidylinositol-4,5-bisphosphate
Activators (+): G-protein beta,gamma subunits (significant stimulation of enzyme beta and gamma isoforms in the presence as well as in the absence of non-catalytic subunits such as p85alpha or p101, stimulation of autophosphorylation of the catalytic subunit of enzyme)
Post-translational modification: phosphoprotein (stimulation of autophosphorylation of catalytic sunbunit by G-protein beta,gamma subunits)

Brock, C.; Schaefer, M.; Reusch, H.P.; Czupalla, C.; Michalke, M.; Spicher, K.; Schultz, G.; Nurnberg, B. Roles of Gbg in membrane recruitment and activation of p110gamma/p101 phosphoinositide 3-kinase gamma (2003), J. Cell Biol., 160, 89-99.
Organisms: Homo sapiens
Protein: PIK3CG (P48736) (GFP-tag, expression in HEK cell)
Activators (+): G-protein beta,gamma (in vivo, activation of enzyme by a mechanism assigning specific roles for both enzyme subunits, membrane recruitment via the noncatalytic p101 subunit, and direct stimulation of p110gamma)
Subunits: G-protein beta,gamma recruits the enzyme from the cytosol to the mebrane by interaction with ist p101 subunit

Luo, J.; Field, S.J.; Lee, J.Y.; Engelman, J.A.; Cantley, L.C. The p85 regulatory subunit of phosphoinositide 3-kinase down-regulates IRS-1 signaling via the formation of a sequestration complex (2005), J. Cell Biol., 170, 455-464.
Organisms: Mus musculus
Protein: expression in CHO-K1 cells
Natural substrates and products: mechanism of signal down-regulation of insulin receptor substrate mediated by monomeric p85 enzyme regulatory subunit
Subunits: p85 regulatory subunit forms cytosolic complexes with insulin receptor substrate

Hu, P.; Mondino, A.; Skolnik, E.Y.; Schlessinger, J. Cloning of a novel, ubiquitously expressed human phosphatidylinositol 3-kinase and identification of its binding site on p85 (1993), Mol. Cell. Biol., 13, 7677-7688.
Organisms: Homo sapiens
Protein: PIK3CB (P42338) (catalytic subunit p110, gamma isoform)
Source tissue: expressed ubiquitously
Subunits: a 187 amino acid domain of regulatory subunit p85 mediates interaction with catalytic subunit p110 in vitro and in intact cells

Ueki, K.; Fruman, D.A.; Brachmann, S.M.; Tseng, Y.H.; Cantley, L.C.; Kahn, C.R. Molecular balance between the regulatory and catalytic subunits of phosphoinositide 3-kinase regulates cell signaling and survival (2002), Mol. Cell. Biol., 22, 965-977.
Organisms: Mus musculus
Source tissue: fibroblast (embryonic fibroblast cell culture)
Variants: heterozygous disruption of p85alpha regulatory subunit, increase in enzyme activity and decrease in apoptosis by insulin-like growth factor 1 through upregulated phosphatidylinositol (3,4,5)-triphosphate production. Complete depletion of regulatory subunit p85alpha results in significantly increased apoptosis due to reduced enzyme-dependent signaling
Subunits: enzyme is comprised of p110 catalytic subunit and a regulatory subunit often derived of p85. In wild-type cells, p85 subunit is more abundant than p110
Application: medicine (reduction of regulatory subunit p85alpha as a therapeutic target for enhancing insulin-like growth factor 1/insulin signaling, prolongation of cell survival, and protection against apoptosis)
Names used: Pik3r1

Morris, A.J.; Rudge, S.A.; Mahlum, C.E.; Jenco.John, M. Regulation of phosphoinositide-3-kinase by G protein bg subunits in a rat osteosarcoma cell line (1995), Mol. Pharmacol., 48, 532-539.
Organisms: Rattus norvegicus
Protein: Pik3cb (Q9Z1L0) (beta-isoform)
Activators (+): G-protein beta,gamma subunit (purified from bovine brain, 16fold activitation at 0.016 mM); guanosine 5'-3-O-(thio)triphosphate (up to 3fold increase in activity, activation is blocked by high concentrations of guanosine-5-2-O-(thio)diphosphate); thrombin (activation of enzyme in intact cells, blocked by pertussis toxin)
Localisation: cytosol
Source tissue: ROS-17/2.8 cell (rat osteosarcoma cell line)

Patton, D.T.; Garcon, F.; Okkenhaug, K. The PI3K p110delta controls T-cell development, differentiation and regulation (2007), Biochem. Soc. Trans., 35, 167-171.
Organisms: Mus musculus
Protein: Pik3cd (O35904)
Natural substrates and products: PI3K p110delta contributes to cellular and humoral immunity. PI3K p110delta regulates the diffentiation of peripheral helper T-cells towards the Th1 and Th2 lineages. PI3K p110delta is critical to regulatory T-cell development and function
Source tissue: PI3K p110delta is mainly expressed in cells of the immune system; thymus
Names used: PI3K p110delta

Liu, L.; Puri, K.D.; Penninger, J.M.; Kubes, P. Leukocyte PI3Kgamma and PI3Kdelta have temporally distinct roles for leukocyte recruitment in vivo (2007), Blood, 110, 1191-1198.
Organisms: Mus musculus
Protein: Pik3cd (O35904), Pik3cg (Q9JHG7)
Natural substrates and products: PI3Kgamma plays an important role in neutrophil emigration but not rolling and limited adhesion in postcapillary venules in vivo. The leukocyte but not the endothelial PI3Kgamma is critically involved in the early neutrophil emigration into the inflamed tissues. The delayed neutrophil emigration in response to neutrophil chemokines is independent of the function of PI3Lgamma but is PI3Kdelta dependent; the delayed neutrophil emigration in response to neutrophil chemokines is independent of the function of PI3Lgamma but is PI3Kdelta dependent
Source tissue: endothelium (PI3Kgamma); leukocyte (PI3Kgamma)
Names used: PI3Kdelta; PI3Kgamma

Papakonstanti, E.A.; Ridley, A.J.; Vanhaesebroeck, B. The p110delta isoform of PI 3-kinase negatively controls RhoA and PTEN (2007), EMBO J., 26, 3050-3061.
Organisms: Mus musculus
Protein: Pik3cd (O35904)
Natural substrates and products: p110delta isoform of PI 3-kinase negatively controls RhoA and PTEN
Names used: p110delta

Nashed, B.F.; Zhang, T.; Al-Alwan, M.; Srinivasan, G.; Halayko, A.J.; Okkenhaug, K.; Vanhaesebroeck, B.; Hayglass, K.T.; Marshall, A.J. Role of the phosphoinositide 3-kinase p110delta in generation of type 2 cytokine responses and allergic airway inflammation (2007), Eur. J. Immunol., 37, 416-424.
Organisms: Mus musculus
Protein: Pik3cd (O35904)
Natural substrates and products: role of the phosphoinositide 3-kinase p110delta in generation of type 2 cytokine responses and allergic airway inflammation
Application: medicine (therapeutic target for Th2-mediated airway disease)
Names used: phosphoinositide 3-kinase p110delta

Okkenhaug, K.; Patton, D.T.; Bilancio, A.; Garcon, F.; Rowan, W.C.; Vanhaesebroeck, B. The p110delta isoform of phosphoinositide 3-kinase controls clonal expansion and differentiation of Th cells (2006), J. Immunol., 177, 5122-5128.
Organisms: Mus musculus
Protein: Pik3cd (O35904)
Natural substrates and products: ATP + 1-phosphatidyl-1D-myo-inositol 4,5-bisphosphate -> ADP + 1-phosphatidyl-1D-myo-inositol 3,4,5-trisphosphate (p110delta controls a critical checkpoint in peripheral T cell differentiation and clonal expansion)
Application: medicine (p110delta may be a good target for pharmaceutical intervention of T cell-dependent autoimmune pathologies)
Names used: p110delta

Llorian, M.; Stamataki, Z.; Hill, S.; Turner, M.; Martensson, I.L. The PI3K p110delta is required for down-regulation of RAG expression in immature B cells (2007), J. Immunol., 178, 1981-1985.
Organisms: Mus musculus
Protein: Pik3cd (O35904)
Natural substrates and products: PI3K p110delta play a role in the regulation of RAG gene expression and thereby LC allelic/isotype exclusion
Names used: PI3K p110delta

Eickholt, B.J.; Ahmed, A.I.; Davies, M.; Papakonstanti, E.A.; Pearce, W.; Starkey, M.L.; Bilancio, A.; Need, A.C.; Smith, A.J.; Hall, S.M.; Hamers, F.P.; Giese, K.P.; Bradbury, E.J.; Vanhaesebroeck, B. Control of axonal growth and regeneration of sensory neurons by the p110delta PI 3-kinase (2007), PLoS ONE, 2, e869.
Organisms: Mus musculus
Natural substrates and products: p110delta is an important signaling component for efficient axonal elongation in the developing and regenerating nervous system
Source tissue: nervous system (p110delta is highly expressed. p110delta as an important signaling component for efficient axonal elongation in the developing and regenerating nervous system)
Names used: p110delta PI 3-kinase

Okkenhaug, K.; Ali, K.; Vanhaesebroeck, B. Antigen receptor signalling: a distinctive role for the p110delta isoform of PI3K (2007), Trends Immunol., 28, 80-87.
Organisms: Mus musculus
Protein: Pik3cd (O35904)
Natural substrates and products: ATP + 1-phosphatidyl-1D-myo-inositol 4,5-bisphosphate -> ADP + 1-phosphatidyl-1D-myo-inositol 3,4,5-trisphosphate (PI3Kp110delta is the main source of production of 1-phosphatidyl-1D-myo-inositol 3,4,5-trisphosphate following antigen recognition by B cells, T cells and mast cells)
Substrates and products: ATP + 1-phosphatidyl-1D-myo-inositol 4,5-bisphosphate -> ADP + 1-phosphatidyl-1D-myo-inositol 3,4,5-trisphosphate
Names used: PI3Kp110delta

Raynaud, F.I.; Eccles, S.; Clarke, P.A.; Hayes, A.; Nutley, B.; Alix, S.; Henley, A.; Di-Stefano, F.; Ahmad, Z.; Guillard, S.; Bjerke, L.M.; Kelland, L.; Valenti, M.; Patterson, L.; Gowan, S.; de Haven Brandon, A.; Hayakawa, M.; Kaizawa, H.; Koizumi, T.; Ohishi, T.; Patel, S.; Saghir, N.; Parker, P.; Waterfield, M.; Workman, P. Pharmacologic characterization of a potent inhibitor of class I phosphatidylinositide 3-kinases (2007), Cancer Res., 67, 5840-5850.
Organisms: Homo sapiens
Inhibitors (-): 4-[4-(morpholin-4-yl)-5a,6-dihydro[1]benzofuro[3,2-d]pyrimidin-2-yl]phenol (i.e. PI103. Inhibitory to phosphatidylinositol 3-kinases, TORC1 and DNA protein kinase. PI103 potently inhibits proliferation and invasion of a wide variety of human cancer cells in vitro and shows biomarker modulation consistent with inhibition of phosphatidylinositide 3-kinase signaling)
IC50: IC50 value of inhibitor 4-[4-(morpholin-4-yl)-5a,6-dihydro[1]benzofuro[3,2-d]pyrimidin-2-yl]phenol is 2 nmol/l against recombinant isoform p110alpha, 3 nmol/l against recombinant isoform p110beta, 3 nmol/l against recombinant isoform p110delta, 15 nmol/l against recombinant isoform p110agamma
Application: medicine (inhibitor 4-[4-(morpholin-4-yl)-5a,6-dihydro[1]benzofuro[3,2-d]pyrimidin-2-yl]phenol, i.e. PI103 is inhibitory to phosphatidylinositol 3-kinases, TORC1 and DNA protein kinase. PI103 potently inhibits proliferation and invasion of a wide variety of human cancer cells in vitro and shows biomarker modulation consistent with inhibition of phosphatidylinositide 3-kinase signaling. PI103 is extensively metabolized, but distributed rapidly to tissues and tumors. This results in tumor growth delay in eight different human cancer xenograft models with various phosphatidylinositide 3-kinase pathway abnormalities. Decreased phosphorylation of AKT is observed in U87MG gliomas, consistent with drug levels achieved)

Randis, T.M.; Puri, K.D.; Zhou, H.; Diacovo, T.G. Role of PI3Kdelta and PI3Kgamma in inflammatory arthritis and tissue localization of neutrophils (2008), Eur. J. Immunol., 38, 1215-1224.
Organisms: Mus musculus
Protein: K/BxN serum transfer model of arthritis, isoforms PI3Kdelta and PI3Kgamma
Variants: genetic deletion or selective inhibition of isoform PI3Kdelta diminishes joint erosion to a level comparable to its PI3Kgamma counterpart. The induction and progression of joint destruction is profoundly reduced in the absence of both PI3K isoforms and correlates with a limited ability of neutrophils to migrate into tissue in response to leukotriene B4. fMLP-induced neutrophil extravasation is primarily reliant on PI3Kgamma
Application: medicine (genetic deletion or selective inhibition of isoform PI3Kdelta diminishes joint erosion to a level comparable to its PI3Kgamma counterpart. The induction and progression of joint destruction is profoundly reduced in the absence of both PI3K isoforms and correlates with a limited ability of neutrophils to migrate into tissue in response to leukotriene B4. fMLP-induced neutrophil extravasation is primarily reliant on PI3Kgamma)

Shiroki, F.; Matsuda, S.; Doi, T.; Fujiwara, M.; Mochizuki, Y.; Kadowaki, T.; Suzuki, H.; Koyasu, S. The p85alpha regulatory subunit of class IA phosphoinositide 3-kinase regulates beta-selection in thymocyte development (2007), J. Immunol., 178, 1349-1356.
Organisms: Mus musculus
Natural substrates and products: function of class IA phosphatidylinositol 3-kinases in the pre-T-cell receptor-controlled developmental transition of CD4-/CD8- double-negative to CD4+/CD8+ double-positive thymocytes
Source tissue: thymocyte
Application: medicine (transition of CD4-/CD8- double-negative to CD4+/CD8+ double-positive thymocytes triggered by anti-CD3 monoclonal antibodies is significantly impaired in mice lacking both major reglulatory subunit p85alpha of phosphatidylinositol 3-kinases and Rag-2 compared with p85alpha+/- Rag-2-/- mice. Inhibition by IC87114 of the major class IA phosphatidylinositol 3-kinase catalytic subunit expressed in lymphocytes, p110, blocks transition of CD4-/CD8- double-negative to CD4+/CD8+ double-positive cells in embryonic day 14.5 fetal thymic organ culture without affecting cell viability)

Park, S.; Chapuis, N.; Bardet, V.; Tamburini, J.; Gallay, N.; Willems, L.; Knight, Z.A.; Shokat, K.M.; Azar, N.; Viguie, F.; Ifrah, N.; Dreyfus, F.; Mayeux, P.; Lacombe, C.; Bouscary, D. PI-103, a dual inhibitor of class IA phosphatidylinositide 3-kinase and mTOR, has antileukemic activity in AML (2008), Leukemia, 22, 1698-1706.
Organisms: Homo sapiens
Protein: patients with acute myelogenous leukemia
Inhibitors (-): 4-[4-(morpholin-4-yl)-5a,6-dihydro[1]benzofuro[3,2-d]pyrimidin-2-yl]phenol (i.e. PI-103. In human leukemic cell lines and in primary blast cells from acute myelogenous leukemia patients, PI-103 inhibits constitutive and growth factor-induced PI3K/Akt and mTORC1 activation. PI-103 is essentially cytostatic for cell lines and induces cell cycle arrest in the G1 phase. In blast cells, PI-103 inhibits leukemic proliferation, the clonogenicity of leukemic progenitors and induces mitochondrial apoptosis. PI-103 has additive proapoptotic effects with etoposide in blast cells and in immature leukemic cells. PI-103 does not induce apoptosis in normal CD34รพ cells and has moderate effects on their clonogenic and proliferative properties)
Application: medicine (in human leukemic cell lines and in primary blast cells from acute myelogenous leukemia patients, inhibitor 4-[4-(morpholin-4-yl)-5a,6-dihydro[1]benzofuro[3,2-d]pyrimidin-2-yl]phenol/PI-103 inhibits constitutive and growth factor-induced PI3K/Akt and mTORC1 activation. PI-103 is essentially cytostatic for cell lines and induces cell cycle arrest in the G1 phase. In blast cells, PI-103 inhibits leukemic proliferation, the clonogenicity of leukemic progenitors and induces mitochondrial apoptosis. PI-103 has additive proapoptotic effects with etoposide in blast cells and in immature leukemic cells. PI-103 does not induce apoptosis in normal CD34รพ cells and has moderate effects on their clonogenic and proliferative properties)

Farghaly, H.S.; Blagbrough, I.S.; Medina-Tato, D.A.; Watson, M.L. Interleukin 13 increases contractility of murine tracheal smooth muscle by a phosphoinositide 3-kinase p110delta-dependent mechanism (2008), Mol. Pharmacol., 73, 1530-1537.
Organisms: Mus musculus
Activators (+): interleukin-13 (treatment of tracheal tissue is associated with an early activation of phosphoinositide 3-kinase)
Inhibitors (-): 2-(4-morpholinyl)-8-phenyl-4H-1-benzopyran-4-one (i.e. LY294002, treatment prevents interleukin-13-induced hyper-responsiveness); 2-(6-aminopurin-9-ylmethyl)-5-methyl-3-O-tolyl-3H-quinazolin-4-one (i.e.IC87114, selective for isoform p110delta. Treatment prevents interleukin-13-induced hyper-responsiveness); Wortmannin (treatment prevents interleukin-13-induced hyper-responsiveness)
Source tissue: smooth muscle (tracheal smooth muscle)
Variants: D910A (site-directed mutagenesis of isoform p110delta, catalytically inactive. Interleukin is unable to induce hyper-responsiveness in tissues expressing the mutant)

Geering, B.; Cutillas, P.R.; Nock, G.; Gharbi, S.I.; Vanhaesebroeck, B. Class IA phosphoinositide 3-kinases are obligate p85-p110 heterodimers (2007), Proc. Natl. Acad. Sci. USA, 104, 7809-7814.
Organisms: Mus musculus
Subunits: regulatory p85 and catalytic p110 subunits are present in equimolar amounts in mammalian cell lines and tissues. No evidence for free p85 or p110 subunits could be obtained. Cell lines contain 10,000-15,000 p85/p110 complexes per cell, with p110beta and p110delta being the most prevalent catalytic subunits in nonleukocytes and leukocytes, respectively
Cloning: expression in HEK-293T cell

Preuss, I.; Kurig, B.; Nuernberg, B.; Orth, J.H.; Aktories, K. Pasteurella multocida toxin activates Gbetagamma dimers of heterotrimeric G proteins (2009), Cell. Signal., 21, 551-558.
Organisms: Homo sapiens
Activators (+): Pasteurella multocida toxin (mediated by G protein betagamma-subunits and G protein alpha-subunit, EC 3.6.5.1)
Source tissue: HEK-293 cell
Names used: p110gamma/p101; PI3Kgamma

Mammadova, G.; Iwasaki, T.; Tokmakov, A.A.; Fukami, Y.; Sato, K.I. Evidence that phosphatidylinositol 3-kinase is involved in sperm-induced tyrosine kinase signaling in Xenopus egg fertilization (2009), BMC Dev. Biol., 9, 68.
Organisms: Xenopus laevis
Natural substrates and products: ATP + 1-phosphatidyl-1D-myo-inositol 4,5-bisphosphate -> ADP + 1-phosphatidyl-1D-myo-inositol 3,4,5-trisphosphate; ATP + 1-phosphatidyl-1D-myo-inositol 4-phosphate -> ADP + 1-phosphatidyl-1D-myo-inositol 3,4-bisphosphate (PIP3 acts as a positive regulator of the Src signaling pathway in Xenopus fertilization)
Substrates and products: ATP + 1-phosphatidyl-1D-myo-inositol 4-phosphate -> ADP + 1-phosphatidyl-1D-myo-inositol 3,4-bisphosphate
Cofactors: ATP
Metals and ions: Mg2+
Inhibitors (-): LY294002 (inhibits sperm-induced activation of the tyrosine kinase Src and a transient increase in the intracellular concentration of Ca2+ at fertilization. LY294002 also has an inhibitory effect on the Ca2+-dependent breakdown of the Mos protein kinase and cyclin B2 as well as dephosphorylation of mitogenactivated protein kinase)
Function: physiological function (phosphatidylinositol 3-kinase is involved in sperm-induced tyrosine kinase signaling in Xenopus egg fertilization. Inhibition of sperm-induced activation of the tyrosine kinase Src and a transient increase in the intracellular concentration of Ca2+ at fertilization, overview. PIP3 acts as a positive regulator of the Src signaling pathway in Xenopus fertilization)
Localisation: membrane
Source tissue: egg
pH optimum: 7.5 (assay at)
Names used: PI 3-kinase